Quin2-acetoxymethyl ester
Rattus norvegicus, Comparative Toxicogenomics Database, MeSH C035738

Effects on cell and tissue processes:
- Quin2-acetoxymethyl ester inhibits the reaction [Tetrachlorodibenzodioxin results in increased apoptotic DNA fragmentation], in Thymocytes (PMID 2543382)
